SNX12 (Homo sapiens): relations recorded in Comparative Toxicogenomics Database
Pathway Commons computed the links between genes from records about chemicals. Many just mean that two genes share a chemical or a treatment in the cited papers.

SNX12 has its expression controlled by FGF2 [PMID 37664457]; INS [PMID 28628672].
SNX12 has its state changed by ABCC1 [PMID 12018890, 23052202, 26598702]; AQP9 [PMID 15336539, 16968895, 19100828, 23563754, 25953102, 26598702]; CSF3 [PMID 22940758, 26598702]; SLC2A1 [PMID 17064664, 26598702].
SNX12 is affected by 3-isobutyl-1-methyl-7H-xanthine [PMID 28628672]; 4,4'-sulfonyldiphenol [PMID 34186270]; Arsenic Trioxide [PMID 26598702]; FR900359 [PMID 37730182]; Lactic Acid [PMID 30851411]; benzo[a]pyrene [PMID 27901495]; bisphenol A [PMID 25047013, 36232920, 37567409]; bisphenol F [PMID 28628672]; copper(II) sulfate [PMID 19549813]; cyclosporin A [PMID 25562108]; dexamethasone [PMID 28628672]; doxorubicin [PMID 29803840]; gallic acid [PMID 34408198]; indometacin [PMID 28628672]; ivermectin [PMID 32959892]; mifepristone [PMID 17584828]; sodium arsenite [PMID 33939924].
SNX12 is in a complex with CAPRIN1.